phosphonoglycans biosynthetic gene cluster from Stackebrandtia nassauensis DSM 44728 (MIBiG BGC0000807)

Organism: Stackebrandtia nassauensis DSM 44728 (NCBI taxon 446470)
Biosynthetic class: saccharide
Locus: CP001778.1, positions 6008598-6044686
Annotation: completeness unknown, quality questionable.

Compounds
- phosphonoglycans

Genes, in cluster order
- Snas_5651 (ADD45281.1): transcriptional regulator, GntR family. predicted role: regulatory
- Snas_5652 (ADD45282.1): Glyoxalase/bleomycin resistance protein/dioxygenase
- Snas_5653 (ADD45283.1): NAD-dependent epimerase/dehydratase. predicted role: other
- Snas_5654 (ADD45284.1): Radical SAM domain protein. predicted role: biosynthetic, additional; domains PF04055, TIGR04085
- Snas_5655 (ADD45285.1): flavoprotein. predicted role: biosynthetic, additional; domains Flavoprotein
- Snas_5656 (ADD45286.1): major facilitator superfamily MFS_1. predicted role: transport
- Snas_5657 (ADD45287.1): hypothetical protein
- Snas_5658 (ADD45288.1): hypothetical protein
- Snas_5659 (ADD45289.1): hypothetical protein
- Snas_5660 (ADD45290.1): hypothetical protein
- Snas_5661 (ADD45291.1): hypothetical protein
- Snas_5662 (ADD45292.1): hypothetical protein
- Snas_5663 (ADD45293.1): iron-containing alcohol dehydrogenase. predicted role: biosynthetic; domains Fe-ADH
- Snas_5664 (ADD45294.1): phosphonopyruvate decarboxylase. predicted role: biosynthetic; domains TPP_enzyme_N, TPP_enzyme_C
- Snas_5665 (ADD45295.1): phosphoenolpyruvate phosphomutase. predicted role: biosynthetic; domains CTP_transf_like, phosphonates, PEP_mutase
- Snas_5666 (ADD45296.1): hypothetical protein
- Snas_5667 (ADD45297.1): hypothetical protein
- Snas_5668 (ADD45298.1): 2-C-methyl-D-erythritol 4-phosphate cytidylyltransferase. predicted role: biosynthetic; domains NTP_transf_3
- Snas_5669 (ADD45299.1): CDP-alcohol phosphatidyltransferase
- Snas_5670 (ADD45300.1): ABC transporter related protein. predicted role: transport
- Snas_5671 (ADD45301.1): CDP-alcohol phosphatidyltransferase
- Snas_5672 (ADD45302.1): UDP-N-acetylglucosamine--lysosomal-enzyme N-acetylglucosamine phosphotransferase. EC 2.7.8.17
- Snas_5673 (ADD45303.1): UDP-N-acetylglucosamine--lysosomal-enzyme N-acetylglucosamine phosphotransferase. EC 2.7.8.17
- Snas_5674 (ADD45304.1): glycosyl transferase group 1. predicted role: biosynthetic, additional; domains Glycos_transf_1
- Snas_5675 (ADD45305.1): LmbE family protein. predicted role: biosynthetic, additional; domains PIG-L
- Snas_5676 (ADD45306.1): hypothetical protein
- Snas_5677 (ADD45307.1): Endonuclease/exonuclease/phosphatase
- Snas_5678 (ADD45308.1): nucleotide sugar dehydrogenase. predicted role: biosynthetic, additional; EC 1.1.1.22
- Snas_5679 (ADD45309.1): ABC-2 type transporter
- Snas_5680 (ADD45310.1): 3-dehydroquinate synthase. predicted role: biosynthetic, additional; domains Fe-ADH
- Snas_5681 (ADD45311.1): nucleotidyl transferase. predicted role: biosynthetic, additional; domains NTP_transf_3

References: PMID 24584498